Gluconeogenesis in Salmonella enteritidis PT4 (strain P125109)

Class: Carbohydrate biosynthesis

Member: Fructose-1,6-bisphosphatase class 1, gene fbp (SEN4184), UniProt B5R0U4, EC 3.1.3.11
  beta-D-fructose 1,6-bisphosphate + H2O = beta-D-fructose 6-phosphate + phosphate [RHEA:11064]
  Cofactors: Mg(2+)
  Location: Cytoplasm
  Evidence for the pathway: by sequence model
Member: Phosphoenolpyruvate carboxykinase (ATP), gene pckA (SEN3326), UniProt B5R360, EC 4.1.1.49
  oxaloacetate + ATP = phosphoenolpyruvate + ADP + CO2 [RHEA:18617]
  Cofactors: Mn(2+)
  Location: Cytoplasm
  Evidence for the pathway: by sequence model
Member: Glucose-6-phosphate isomerase, gene pgi (SEN3987), UniProt B5QYI4, EC 5.3.1.9
  alpha-D-glucose 6-phosphate = beta-D-fructose 6-phosphate [RHEA:11816]
  Location: Cytoplasm
  Function: Catalyzes the reversible isomerization of glucose-6-phosphate to fructose-6-phosphate.
  Evidence for the pathway: by sequence model
Member: Triosephosphate isomerase, gene tpiA (SEN3871), UniProt B5QX14, EC 5.3.1.1
  D-glyceraldehyde 3-phosphate = dihydroxyacetone phosphate [RHEA:18585]
  Location: Cytoplasm
  Evidence for the pathway: by sequence model
